Arachidonic Acid Metabolism Pathway
Arachidonic Acid Metabolism Pathway Is Not Only Dominant in Metabolic Modulation but Associated With Phenotypic Variation After Acute Hypoxia Exposure. Chang Liu, et al. Front Physiol. 2018;9:236. PMC5864929, Figure 4

Schematic overview of the AA metabolism pathway. The alterations in metabolites are shown in a blue frame (plain VS plateau), while the changes between adaptation(Ada) subjects and maladaptation(Mal) individuals to hypoxia are presented in a red box. The yellow triangle indicates the key enzymes validated in another cohort. The metabolites labeled by a dotted box represent no detection. Statistical significance is indicated as *p < 0.05.

Text mining of the figure suggests these Homo sapiens genes: CBR1, ADA, PTGES, TBXAS1, PTGS1, ALOX15B, MAL, ALOX5, LTA, GGT1
